Ankrah2021 - Genome scale metabolic model of Drosophila gut microbe Lactobacillus plantarum (BioModels MODEL2002040006): Heme Biosynthesis
Organism: Lactiplantibacillus plantarum
2 reactions and 2 genes.

1. Glutamyl-tRNA synthetase, EC 6.1.1.17
   ATP + L-Glutamate + tRNA (Glu) => AMP + L-Glutamyl-tRNA(Glu) + Diphosphate  (cytoplasm)
   Genes: LpDm1_0844

2. Ferrochelatase, EC 4.99.1.1
   Fe2+ + Protoporphyrin => 2 H+ + Protoheme  (cytoplasm)
   Genes: LpDm1_0135